MIX23 (SGD:S000000203)
GO-CAM causal activity model. Organism: Saccharomyces cerevisiae S288C.

Annotated activities:
- MIX23 has no recorded biological process [GO_REF:0000015]
- MIX23 has no recorded molecular function [GO_REF:0000015]
Other statements:
- MIX23 (located in cytoplasm) [PMID 14562095]
- MIX23 (located in mitochondrial intermembrane space) [PMID 22984289]
- MIX23 (located in mitochondrion) [PMID 24769239]